Organism: Plasmodium falciparum 3D7
Source: Malaria Parasite Metabolic Pathways (MPMP)

Roles in the map and the genes that fill them:
- PF3D7_0513800: ras-related protein Rab-1A
- PF3D7_0512600: ras-related protein Rab-1B
- PF3D7_1231100: ras-related protein Rab-2
- PF3D7_0211200
- PF3D7_1310600: ras-related protein Rab-5B secretory complex protein 61 alpha
- PF3D7_0106800
- PF3D7_1144900: ras-related protein Rab-6
- PF3D7_0903200
- PF3D7_1320600: ras-related protein Rab-11A
- PF3D7_1340700: ras-related protein Rab-11B
- PF3D7_1348100
- PF3D7_0807300: ras-related protein Rab-18
- PF3D7_0414300

This is the pathway Rab proteins

Category: Physiology > Intracellular traffic
